Und-PP-MurNAc-L-Ala-gamma-D-Glu-meso-DAP-D-Ala-D-Lac (cpd48253) in ModelSEED biochemistry

formula C87H138N6O24P2, charge -4, mass 1714.02; SMILES CC(=O)N[C@H]1[C@@H](OP(=O)([O-])OP(=O)([O-])OC/C=C(/C)CC/C=C(/C)CC/C=C(/C)CC/C=C(/C)CC/C=C(/C)CC/C=C(/C)CC/C=C(/C)CC/C=C(/C)CC/C=C(\C)CC/C=C(\C)CCC=C(C)C)O[C@H](CO)[C@@H](O)[C@@H]1O[C@H](C)C(=O)N[C@@H](C)C(=O)N[C@H](CCC(=O)N[C@@H](CCC[C@@H]([NH3+])C(=O)[O-])C(=O)N[C@H](C)C(=O)O[C@H](C)C(=O)[O-])C(=O)[O-]; InChIKey LPWPPBSCTDPICI-OWVXFESGSA-J

Synonyms: lipid I (L. plantarum); undecaprenyldiphospho-N-acetylmuramoyl-L-alanyl-gamma-D-glutamyl-meso-2,6-diaminopimeloyl-D-alanyl-D-lactate

MetaCyc CPD-24847

Formed in:
- di-trans,poly-cis-Undecaprenyl phosphate + UDP-N-acetyl-alpha-D-muramoyl-L-alanyl-gamma-D-glutamyl-meso-2,6-diaminopimeloyl-D-alanyl-D-lactate <=> UMP + Und-PP-MurNAc-L-Ala-gamma-D-Glu-meso-DAP-D-Ala-D-Lac (rxn57997)
Consumed in:
- UDP-N-acetylglucosamine + Und-PP-MurNAc-L-Ala-gamma-D-Glu-meso-DAP-D-Ala-D-Lac <=> UDP + H+ + Und-PP-[beta-D-GlcNAc-(1->4)]-MurNAc-L-Ala-gamma-D-Glu-meso-DAP-D-Ala-D-Lac (rxn59561)